Gsc2 (MGI:MGI:892006)
GO-CAM causal activity model. Organism: Mus musculus.

Annotated activities:
- Gsc2 has DNA-binding transcription factor activity [GO_REF:0000008]
- Gsc2 acts causally upstream of or within regulation of transcription by RNA polymerase II [GO_REF:0000008]
- Gsc2 has protein binding; input Rnf4 [PMID 10822263]
Other statements:
- Gsc2 (located in nucleus (part of germ cell of ovary)) [PMID 9603426]
- Gsc2 (located in nucleus (part of germ cell of testis)) [PMID 9603426]
- Gsc2 (located in nucleus (part of pons)) [PMID 9603426]
- Gsc2 (located in nucleus (part of primordial germ cell of gonad)) [PMID 9603426]
- Gsc2 (located in nucleus (part of testis)) [PMID 10822263]